4-O-{Poly[(2R)-2-alpha-D-glucosyl-1-glycerophospho]-(2R)-glycerophospho}-N-acetyl-beta-D-mannosaminyl-(1->4)-N-acetyl-alpha-D-glucosaminyl-diphospho-ditrans,octacis-undecaprenol
KEGG compound C22412
Also called: [(2-Glc)-Gro-P]n-Gro-P-ManNAc-GlcNAc-PP-undecaprenol

[Properties]
* Formula: C74H125N2O22P3(C9H17O10P)n

[Reactions]
* n UDP-glucose + 4-O-{Poly[(2R)-glycerophospho]-(2R)-glycerophospho}-N-acetyl-beta-D-mannosaminyl-(1->4)-N-acetyl-alpha-D-glucosaminyl-diphospho-ditrans,octacis-undecaprenol <=> n UDP + 4-O-{Poly[(2R)-2-alpha-D-glucosyl-1-glycerophospho]-(2R)-glycerophospho}-N-acetyl-beta-D-mannosaminyl-(1->4)-N-acetyl-alpha-D-glucosaminyl-diphospho-ditrans,octacis-undecaprenol (R12807, EC 2.4.1.52)

[Pathways]
* Teichoic acid biosynthesis (map00552)

[Comment]
* Same as: G13167

[Cross-references]
* PubChem: 497619772
